avenanthramide C (cpd39340) in ModelSEED biochemistry

formula C16H12NO6, charge -1; SMILES O=C(/C=C/c1ccc(O)c(O)c1)Nc1ccc(O)cc1C(=O)[O-]; InChIKey IDUUXROOZBOOPH-QHHAFSJGSA-M

Synonyms: 2-[(2E)-3-(3,4-dihydroxyphenyl)prop-2-enamido]-5-hydroxybenzoate

MetaCyc CPD-23406; ChEBI 167577

Formed in:
- Caffeoyl-CoA + 5-hydroxyanthranilate <=> CoA + avenanthramide C (rxn56203)
Consumed in:
- S-Adenosyl-L-methionine + avenanthramide C <=> S-Adenosyl-homocysteine + H+ + avenanthramide B (rxn56197)
- S-Adenosyl-L-methionine + avenanthramide C <=> S-Adenosyl-homocysteine + H+ + avenanthramide B (rxn60341)